LINC02177 (Homo sapiens): relations recorded in Comparative Toxicogenomics Database

LINC02177 is affected by Aflatoxin B2 alpha [PMID 30157460]; aflatoxin B1 [PMID 30157460]; benzo[e]pyrene [PMID 30157460]; methapyrilene [PMID 30157460].